Molecular pathways of interleukins in CAP
Interleukins in community-acquired pneumonia: from biomarkers to precision medicine. Xiaoying Zhang, et al. Front Immunol. 2026 Feb 24;17(NA). PMC12971645, F1

Molecular pathways of interleukins in CAP. (A) IL-2: IL-2 connects immune activation and metabolism. The PI3K/Akt axis promotes clonal proliferation by upregulating GLUT1 translocation and glycolysis, while STAT5 promotes cell cycle progression via Cyclin D2. (B) IL-6: Homeostatic cis-signaling (left) promotes CRP synthesis in hepatocytes via membrane-bound IL-6R. Conversely, pathological trans-signaling (right) engages gp130 on endothelial cells to activate the SHP-2/MAPK/STAT3 pathway, downregulating VE-cadherin (vascular leakage) and upregulating tissue factor (immunothrombosis). (C) IL-8: When IL-8 is bound to CXCR1/2, intracellular calcium activates peptidylarginine deiminase 4 (PAD4), which moves to the nucleus to citrullinate histones and resulting in cytotoxic Neutrophil Extracellular Traps (NETs). (D) IL-12: IL-12 activates the JAK2/TYK2-STAT4 pathway to drive Th1 differentiation, resulting in substantial IFN-γ production and macrophage activation. (E) IL-7: Increased soluble IL-7 receptors (sIL-7R) sequester IL-7, leading to diminished Bcl-2 and Mcl-1 expression in T cells, thereby inducing apoptosis-related lymphopenia. (F) IL-10: IL-10 turns on the STAT3/SOCS3 axis to suppress inflammation and represses CIITA transcription, resulting in decreased surface MHC-II and reduced antigen presentation. (G) IL-37: IL-37 inhibits macrophage cytokine release via two mechanisms: extracellular interaction with the IL-18R/SIGIRR complex and intracellular nuclear translocation involving Smad3. (H) IL-4: IL-4 promotes tissue repair via macrophage STAT6/Arg1 signaling (M2 phenotype) but causes bacterial persistence by inducing GATA3 and physically sequestering the co-activator CBP/p300, which blocks protective STAT1 signaling. (I) IL-17: Physiological IL-17 stabilizes epithelial barriers by stabilizing inflammatory mRNA and suppressing RNase Regnase-1, which support moderate neutrophil recruitment and barrier reinforcement. In contrast, excessive levels disrupt Claudin/Occludin tight junctions. (J) IL-3: Released by splenic Innate Response Activator (IRA) B cells, IL-3 induces “emergency myelopoiesis”. This process drives the rapid mobilization of Ly-6C monocytes and neutrophils to the lungs, thereby exacerbating the cytokine storm. (K) IL-27: IL-27 fine-tunes the immune response, driving protective Th1 immunity via STAT1 while inducing anti-inflammatory Tr1 cells via STAT3. (L) IL-33: Released from the nucleus of necrotic epithelial cells upon injury, transient increase of IL-33 initiates Amphiregulin-mediated epithelium healing, whereas persistent release stimulates IL-13/TGF-β synthesis, promoting the differentiation of fibroblasts into myofibroblasts and pulmonary fibrosis

Automatic matches of the figure's words to Homo sapiens gene names (unchecked): CXCR2, CAT, STAT3, CXCR1, CCND2, CRP, STAT4, SOCS3, SIGIRR, MYD88, SMAD3, ARG1, GATA3, STAT1, TRAF6, IL33
